Organism: Homo sapiens
Category: Signaling

Proteins
Fibroblast growth factor receptor 2 (FGFR2, P21802); 5'-nucleotidase (NT5E, P21589)

Pathway: FGFR Pathway (PW064731)